An enzyme

## Reaction
- 7-(3-amino-3-carboxypropyl)wyosine37 in tRNAPhe + 2-oxoglutarate + O2 = 7-(2-hydroxy-3-amino-3-carboxypropyl)wyosine37 in tRNAPhe + succinate + CO2

## Reactions in KEGG
- 7-[(3S)-(3-Amino-3-carboxypropyl)]wyosine in tRNA(Phe) + 2-Oxoglutarate + Oxygen <=> 7-(2-Hydroxy-3-amino-3-carboxypropyl)wyosine in tRNA(Phe) + Succinate + CO2 (R10522)

## Substrates
- 7-(3-amino-3-carboxypropyl)wyosine37 in tRNAPhe; 2-oxoglutarate; O2

## Products
- 7-(2-hydroxy-3-amino-3-carboxypropyl)wyosine37 in tRNAPhe; succinate; CO2

The enzyme described above: tRNAPhe (7-(3-amino-3-carboxypropyl)wyosine37-C2)-hydroxylase
EC 1.14.11.42
Class: Oxidoreductases > Acting on paired donors, with incorporation or reduction of molecular oxygen > With 2-oxoglutarate as one donor, and incorporation of one atom of oxygen into each donor
Systematic name: tRNAPhe 7-(3-amino-3-carboxypropyl)wyosine37,2-oxoglutarate:oxygen oxidoreductase (2-hydroxylating)
Also called: TYW5; tRNA yW-synthesizing enzyme 5

## Comment
- Requires Fe2+. The enzyme is not active with wybutosine.

## Orthologs
- tRNA wybutosine-synthesizing protein 5 (TYW5, K18066): human TYW5

## History
- EC 1.14.11.42 created 2013

## References
- Noma A et al. Expanding role of the jumonji C domain as an RNA hydroxylase. J Biol Chem 285:34503-7 (2010) PMID:20739293
- Kato M et al. Crystal structure of a novel JmjC-domain-containing protein, TYW5, involved in tRNA modification. Nucleic Acids Res 39:1576-85 (2011) PMID:20972222
